MNXR104981: Thromboxane-A synthase

Reaction: thromboxane A2 = prostaglandin H2
Mass and charge balanced.
EC numbers: 5.3.99.5 (thromboxane-A synthase)

The same reaction in each source database:
- BiGG TXASr (Thromboxane-A synthase): Thromboxane A2 = Prostaglandin H2
- KEGG R02268 ((5Z,13E)-(15S)-9alpha,11alpha-epidioxy-15-hydroxyprosta-5,13-thromboxane-A2-isomerase): Prostaglandin H2 <=> Thromboxane A2
- MetaCyc THROMBOXANE-A-SYNTHASE-RXN: prostaglandin H2 => thromboxane A2
- Rhea 17137: prostaglandin H2 = thromboxane A2
- ModelSEED rxn01625 ((5Z,13E)-(15S)-9alpha,11alpha-Epidioxy-15-hydroxyprosta-5,13-thromboxane-A2-isomerase; (5Z,13E)-(15S)-9alpha,11alpha-epidioxy-15-hydroxyprosta-5,13-dienoate isomerase; (5Z,13E)-(15S)-9alpha,11alpha-epidioxy-15-hydroxyprosta-5,13-dienoate thromboxane-A2-isomerase; R02268; thromboxane synthase; thromboxane-A synthase; thromboxane-A2-isomerase): Prostaglandin H2 = Thromboxane A2
- VMH TXASr: prostaglandin H2(1-) => thromboxane A2(1-)
